INTS12
Organism: Homo sapiens
Identifier: Q96CB8
Protein name: Integrator complex subunit 12

Regulation collected from pathway and interaction resources:
1. AR (Androgen receptor) regulates transcription of INTS12 [HTRIdb; PMID 20610535]

Intercellular roles and location: intracellular